Complex: Ksr1-Mek-Braf-Erk complex, EGF induced
Species: Mus musculus
Database: CORUM
Description: The authors found that the docking of activated ERK to the KSR1 complex accelerates the phosphorylation of these sites in response to growth factor treatment. As a functional consequence, phosphorylation of B-Raf and KSR1 on the S/TP sites disrupts the B-Raf/KSR1 interaction and promotes the release of KSR1 from the plasma membrane. Thus, the docking of activated ERK downregulates KSR1's scaffold activity and its ability to potentiate signal transmission from B-Raf to MEK. Since the authors did not specify Mek as well as Erk, we used isoform Mek1 and isoform ERK1, respectively
Functions: MAPK cascade
Cell line: MEF cells
Purification: anti tag coimmunoprecipitation
Reference: PMID 19541618

Subunits (4):
- Ksr1 (kinase suppressor of ras 1): Kinase suppressor of Ras 1
- Map2k1 (mitogen-activated protein kinase kinase 1): Dual specificity mitogen-activated protein kinase kinase 1
- Braf (B-Raf proto-oncogene, serine/threonine kinase): Serine/threonine-protein kinase B-raf
- Mapk3 (mitogen-activated protein kinase 3): Mitogen-activated protein kinase 3
